paspaline biosynthesis

Source: MetaCyc pathway diagram

Processes:
1. (2E,6E)-farnesyl diphosphate + IPP => diphosphate + GGPP
   catalysed by: stellata-2,6,19-triene synthase; geranylgeranyl pyrophosphate synthase [chloroplast]; CrtE; geranylgeranyl pyrophosphate synthase [endoplasmic reticulum]; farnesyltranstransferase; PaxG [peroxisome]; phomopsene synthase; ophiobolin F synthase; farnesyl diphosphate synthase; geranylgeranyl diphosphate synthase; IdsA (needs or is activated by Mg2+, Mn2+); fusicoccadiene synthase; geranylgeranyl pyrophosphate synthase [mitochondrion]; geranylgeranyl pyrophosphate synthase; fusicocca-2,10(14)-diene synthase
2. (1S,2R)-1-C-(indol-3-yl)glycerol 3-phosphate + GGPP => diphosphate + 3-geranylgeranylindole + D-glyceraldehyde 3-phosphate
   catalysed by: PaxC
3. NADPH + 3-geranylgeranylindole + O2 + H+ => H2O + NADP+ + 10,11-epoxy-3-geranylgeranylindole
   catalysed by: PaxM
4. 10,11-epoxy-3-geranylgeranylindole => emindole-SB
   catalysed by: PaxB
5. emindole-SB + H+ + NADPH + O2 => 14,15-epoxyemindole-SB + NADP+ + H2O
   catalysed by: PaxM
6. 14,15-epoxyemindole-SB => paspaline
   catalysed by: PaxB

Identifier: PWY-7492
